Organism: Homo sapiens
Source: Membranome, membrane

Members (326):
AADAC, AADACL4, ABHD12, ACSL1, ACSL3, ACSL4, ACSL6, ALDH3A2, ALG1, ALG11, ALG14, ALG5, ANKLE2, ARLN, ARMC10, ASB11, ASPH, ASPRV1, ATF6, ATF6B, ATP6AP2, B3GALNT2, B3GLCT, BET1, BNIP1, BOK, C2CD2L, CANT1, CANX, CCDC47, CDC14C, CDKAL1, CKAP4, CLGN, CREB3, CREB3L1, CREB3L2, CREB3L3, CREB3L4, CYB5A, CYB5R1, CYB5R3, CYP17A1, CYP19A1, CYP1A1, CYP1A2, CYP1B1, CYP20A1, CYP21A2, CYP26A1
CYP26B1, CYP26C1, CYP2A13, CYP2A6, CYP2A7, CYP2B6, CYP2C18, CYP2C19, CYP2C8, CYP2C9, CYP2D6, CYP2E1, CYP2F1, CYP2J2, CYP2R1, CYP2S1, CYP2W1, CYP39A1, CYP3A4, CYP3A43, CYP3A5, CYP3A7, CYP46A1, CYP4A11, CYP4A22, CYP4B1, CYP4F11, CYP4F12, CYP4F2, CYP4F22, CYP4F3, CYP4F8, CYP4V2, CYP4X1, CYP4Z1, CYP4Z2P, CYP51A1, CYP7A1, CYP7B1, CYP8B1, DDOST, DHRS7B, DHRS7C, DIO1, DIO2, DIPK1A, DIPK1B, DIPK1C, DNAJB12, DNAJB14
DNAJC1, DNAJC14, DNAJC16, DNAJC18, EDEM1, EIF2AK3, EMC1, EMC10, EMC7, EPHX1, ERAP1, ERLIN1, ERLIN2, ERLN, ERN1, ERN2, ESYT1, ESYT2, ESYT3, EVA1A, EXT1, EXT2, EXTL1, EXTL2, EXTL3, FATE1, FDFT1, FICD, FKBP11, FMO1, FMO2, FMO3, FMO4, FMO5, FMO6P, FNDC3B, GDPD1, GDPD3, GGT2P, GPX8, GRAMD1A, GRAMD2A, HMOX1, HMOX2, HSD11B1, HSD17B12, HSD17B2, HSD17B3, IKBIP, ILDR2
ILVBL, IRAG1, IRAG2, JPH1, JPH2, JPH3, JPH4, KTN1, LCTL, LMAN1, LMAN1L, LMAN2L, LPGAT1, LRAT, LRIT1, LRRC59, MAN1B1, MEST, MGAT4D, MIA2, MIA3, MINAR2, MLEC, MOGS, MOSPD2, MOXD1, MRLN, MYRF, NCLN, NFE2L1, NOMO1, NOMO2, NOMO3, NSG1, OSBPL5, OSBPL8, OST4, OTULINL, P4HTM, PARP16, PDZD8, PGRMC1, PIGK, PIGL, PIGT, PIGX, PLAAT2, PLAAT3, PLD3, PLD4
PLN, PLSCR2, PNLDC1, PNPLA6, PNPLA7, POMGNT2, POMK, POR, PPM1L, PREB, PTGFRN, PTGIS, PTPN1, PTPN2, RDH10, RDH11, RDH16, RDH5, RIC3, RNF122, RNF128, RNF13, RNF133, RNF180, RNF183, RPN1, RRBP1, SARAF, SCARA3, SDR16C5, SDR42E1, SDR42E2, SEC22B, SEC61B, SEC61G, SEL1L, SELENOK, SELENOS, SELENOT, SERAC1, SERP1, SERP2, SEZ6L, SEZ6L2, SGPL1, SHISA2, SHISA3, SHISA5, SIGMAR1, SLMAP
SLN, SMIM14, SMIM30, SPAST, SPCS3, SPTLC1, SPTLC2, SPTLC3, SPTSSA, SPTSSB, SRPRB, SSR1, SSR2, SSR4, STIM1, STIM2, STRIT1, STX18, STX5, SUCO, TAPBP, TAPBPL, TBC1D20, TEX264, TMED4, TMED5, TMED6, TMED7, TMED9, TMEM106C, TMEM132A, TMEM68, TMEM98, TMPRSS3, TMX1, TMX3, TMX4, TOMT, TOR1AIP2, TRDN, TRIM13, TRIM59, TRIQK, TXNDC11, UBE2J1, UBE2J2, UGT1A1, UGT1A10, UGT1A3, UGT1A4
UGT1A5, UGT1A6, UGT1A7, UGT1A8, UGT1A9, UGT2A1, UGT2A2, UGT2A3, UGT2B10, UGT2B11, UGT2B15, UGT2B17, UGT2B28, UGT2B4, UGT2B7, UGT3A1, UGT3A2, UGT8, UPK3A, USE1, USP19, VAPB, VRK2, XBP1, XXYLT1, ZNRF4

Category: Endoplasmic reticulum membrane